GPT (Homo sapiens): relations recorded in Recon X
The pairs below are inferred automatically from reactions and complexes. Any citations are for those, not for the pair itself.

GPT catalyses a step that follows the step catalysed by ABCD1 [PMID 9866202, 11863375, 14598172, 16489927]; ALDH1B1 [PMID 9866202, 10521434, 16489927]; ALDH2 [PMID 9866202, 10521434, 16489927]; ALDH3A2 [PMID 9866202, 10521434, 16489927]; ALDH7A1 [PMID 9866202, 10521434, 16489927]; ALDH9A1 [PMID 9866202, 10521434, 16489927]; APRT [PMID 6014, 20958, 4383524, 4391087, 7107625, 7107626 and 4 more]; ASNS [PMID 1931970, 2564390, 2886907, 9119391, 11863375]; BCAT1 [PMID 1931970, 6933702, 9119391, 9165094, 9866202, 11863375 and 2 more]; CAD [PMID 19472, 1931970, 4684686, 6469715, 8619816, 9119391 and 2 more]; CNDP1 [PMID 4919261, 6993048, 11863375, 12473676, 20178671]; CNDP2 [PMID 4919261, 6993048, 11863375, 12473676, 20178671]; CTPS2 [PMID 1931970, 9119391, 10899599, 11863375, 16179339, 16820675]; CYB5D1 [PMID 11863375, 18831974]; FASN [PMID 4424886, 4441366, 5099217, 8329439, 9866202, 10585886 and 5 more]; FTCD [PMID 1931970, 7901203, 9119391, 10773664, 11863375, 12815595]; GFPT1 [PMID 1460020, 1931970, 9119391, 10198162, 11842094, 11863375 and 1 more]; GFPT2 [PMID 1460020, 1931970, 9119391, 10198162, 11842094, 11863375 and 1 more]; GGCT [PMID 2570694, 11863375]; GMPS [PMID 1931970, 7706277, 8089153, 9119391, 11863375, 23816837]; GOT1 [PMID 1931970, 2225456, 2241899, 3346220, 6930651, 7113743 and 9 more]; GPT2 [PMID 9866202, 11863375, 16489927]; HACD1 [PMID 8602861, 8661012, 10395894, 10721716, 11863375, 15489334]; HACD2 [PMID 8602861, 8661012, 10395894, 10721716, 11863375, 15489334]; HIBCH [PMID 1968061, 11863375].
GPT catalyses a step that follows the step catalysed by HPRT1 [PMID 6014, 20958, 4383524, 4391087, 7107625, 7107626 and 4 more]; IDH1 [PMID 319948, 894284, 1931970, 3003502, 4436326, 5114531 and 5 more]; IDH2 [PMID 11969, 319948, 894284, 1931970, 3003502, 4436326 and 4 more]; KYAT1 [PMID 1931970, 7883047, 8908429, 9866202, 10559215, 10756023 and 5 more]; KYNU [PMID 1931970, 9180257, 11863375]; LDHA [PMID 2440048, 11377399, 11863375, 15240094]; LDHAL6A [PMID 2440048, 11377399, 11863375, 15240094]; LDHAL6B [PMID 2440048, 11377399, 11863375, 15240094]; LDHB [PMID 2440048, 11377399, 11863375, 15240094]; LDHD [PMID 1931970, 11863375, 11955284, 12127981]; ME1 [PMID 1931970, 1935931, 1993674, 7757881, 9119391, 11863375 and 4 more]; MPST [PMID 1931970, 4828222, 11863375, 16107337]; NADSYN1 [PMID 1931970, 9119391, 11863375, 12547821]; NME1 [PMID 1296212, 1968061, 3003500, 3511062, 4762917, 4797019 and 6 more]; NME1-NME2 [PMID 1296212, 1968061, 3003500, 3511062, 4762917, 4797019 and 6 more]; NME2 [PMID 1296212, 1968061, 3003500, 3511062, 4762917, 4797019 and 6 more]; NME3 [PMID 1296212, 1968061, 3003500, 3511062, 4762917, 4797019 and 6 more]; NME4 [PMID 1296212, 1968061, 3003500, 3511062, 4762917, 4797019 and 6 more]; NME5 [PMID 1296212, 1968061, 3003500, 3511062, 4762917, 4797019 and 6 more]; NME6 [PMID 1296212, 1968061, 3003500, 3511062, 4762917, 4797019 and 6 more]; NME7 [PMID 1296212, 1968061, 3003500, 3511062, 4762917, 4797019 and 6 more]; OPLAH [PMID 1931970, 9119391, 9516961, 9751079, 11863375, 21651516]; PKLR [PMID 1296212, 1896471, 1931970, 1968061, 2040271, 3003500 and 16 more]; PKM [PMID 1296212, 1854723, 1896471, 1931970, 1968061, 2040271 and 17 more]; PLPBP [PMID 11863375].
GPT catalyses a step that follows the step catalysed by PPAT [PMID 762062, 1931970, 4348202, 4726295, 8106516, 8380692 and 4 more]; PSAT1 [PMID 1931970, 9866202, 11863375, 12633500, 16489927]; SLC13A3 [PMID 9866202, 10099705, 10794676, 11863375, 16489927]; SLC16A3 [PMID 7835905, 8476015, 9425115, 9508842, 9649795, 9786900 and 5 more]; SLC16A7 [PMID 1931970, 7835905, 8476015, 9425115, 9508842, 9649795 and 7 more]; SLC1A1 [PMID 1931970, 7914198, 9119391, 11242046, 11863375, 14530974 and 2 more]; SLC1A2 [PMID 1931970, 7521911, 9119391, 11242046, 11863375, 14530974 and 3 more]; SLC1A4 [PMID 1931970, 11824937, 11863375, 14502423, 14530974]; SLC1A5 [PMID 11863375, 14530974]; SLC1A6 [PMID 1931970, 9119391, 11242046, 11863375, 14530974, 16116111 and 1 more]; SLC1A7 [PMID 1931970, 9119391, 11242046, 11863375, 14530974, 16116111 and 1 more]; SLC25A11 [PMID 9866202, 11863375, 14598172, 16489927]; SLC25A12 [PMID 11863375, 14598172]; SLC25A13 [PMID 11863375, 14598172]; SLC25A18 [PMID 11863375, 14598172]; SLC25A20 [PMID 10823827, 11863375]; SLC25A21 [PMID 9866202, 11083877, 11863375, 16489927]; SLC25A22 [PMID 11863375, 14598172]; SLC36A1 [PMID 1931970, 11390972, 11863375, 11959859, 12809675]; SLC38A1 [PMID 1348489, 7534987, 8954799, 10747860, 10891391, 10930503 and 8 more]; SLC38A2 [PMID 1348489, 7534987, 8954799, 10747860, 10891391, 10930503 and 8 more]; SLC38A3 [PMID 10823827, 11863375, 12845534]; SLC38A4 [PMID 1348489, 7534987, 8954799, 10747860, 10891391, 10930503 and 8 more]; SLC38A5 [PMID 1931970, 10823827, 11863375, 12845534]; SLC3A2 [PMID 10734121, 10863037, 11546643, 11863375, 14770310, 18195088].
GPT catalyses a step that follows the step catalysed by SLC6A14 [PMID 1348489, 7534987, 8954799, 10747860, 10891391, 10930503 and 9 more]; SLC7A1 [PMID 1348489, 7534987, 8954799, 10747860, 10891391, 10930503 and 8 more]; SLC7A10 [PMID 10734121, 10863037, 11863375, 14770310]; SLC7A2 [PMID 1348489, 7534987, 8954799, 10747860, 10891391, 10930503 and 8 more]; SLC7A3 [PMID 1348489, 7534987, 8954799, 10747860, 10891391, 10930503 and 8 more]; SLC7A5 [PMID 11863375, 14770309, 14770310]; SLC7A6 [PMID 11546643, 11863375, 12739169, 14770309, 14770310, 18195088]; SLC7A7 [PMID 11546643, 11863375, 18195088]; SLC7A9 [PMID 9866202, 11863375, 12739169, 16489927]; TMEM54 [PMID 11863375]; UEVLD [PMID 2440048, 11377399, 11863375, 15240094].
GPT catalyses a step that precedes the step catalysed by ALDH1B1 [PMID 9866202, 10521434, 16489927]; ALDH2 [PMID 9866202, 10521434, 16489927]; ALDH3A2 [PMID 9866202, 10521434, 16489927]; ALDH7A1 [PMID 9866202, 10521434, 16489927]; ALDH9A1 [PMID 9866202, 10521434, 16489927]; APRT [PMID 6014, 20958, 4383524, 4391087, 7107625, 7107626 and 4 more]; BBOX1 [PMID 1931970, 6497835, 9119391, 9753662, 9866202, 11863375 and 2 more]; BCAT1 [PMID 1931970, 6933702, 9119391, 9165094, 9866202, 11863375 and 2 more]; CAD [PMID 6469715, 10347152, 11863375]; CNDP1 [PMID 4919261, 6993048, 11863375, 12473676, 20178671]; CNDP2 [PMID 4919261, 6993048, 11863375, 12473676, 20178671]; FASN [PMID 4424886, 4441366, 5099217, 8329439, 9866202, 10585886 and 5 more]; FPGS [PMID 1931970, 8662720, 10777604, 11863375]; GAD1 [PMID 1924293, 1931970, 8088791, 10673368, 11863375]; GAD2 [PMID 1924293, 1931970, 8088791, 10673368, 11863375]; GCLC [PMID 1931970, 9675072, 11863375, 16608839]; GCLM [PMID 1931970, 9675072, 11863375, 16608839]; GGT1 [PMID 11863375, 15469854]; GLUL [PMID 1931970, 8551033, 9359847, 11863375, 19895308]; GOT1 [PMID 1931970, 2225456, 2241899, 3346220, 6930651, 7113743 and 9 more]; GPT2 [PMID 9866202, 11863375, 16489927]; HIBCH [PMID 1968061, 11863375]; HPRT1 [PMID 6014, 20958, 4383524, 4391087, 7107625, 7107626 and 4 more]; KYAT1 [PMID 1931970, 8908429, 9866202, 10559215, 10756023, 11863375 and 4 more]; LDHA [PMID 1931970, 2440048, 11276087, 11377399, 11863375, 15240094].
GPT catalyses a step that precedes the step catalysed by LDHAL6A [PMID 1931970, 2440048, 11377399, 11863375, 15240094]; LDHAL6B [PMID 1931970, 2440048, 11377399, 11863375, 15240094]; LDHB [PMID 1931970, 2440048, 11276087, 11377399, 11863375, 15240094]; LDHD [PMID 11863375, 11955284, 12127981]; LGSN [PMID 11863375]; NME1 [PMID 1296212, 1968061, 3003500, 3511062, 4762917, 4797019 and 6 more]; NME1-NME2 [PMID 1296212, 1968061, 3003500, 3511062, 4762917, 4797019 and 6 more]; NME2 [PMID 1296212, 1968061, 3003500, 3511062, 4762917, 4797019 and 6 more]; NME3 [PMID 1296212, 1968061, 3003500, 3511062, 4762917, 4797019 and 6 more]; NME4 [PMID 1296212, 1968061, 3003500, 3511062, 4762917, 4797019 and 6 more]; NME5 [PMID 1296212, 1968061, 3003500, 3511062, 4762917, 4797019 and 6 more]; NME6 [PMID 1296212, 1968061, 3003500, 3511062, 4762917, 4797019 and 6 more]; NME7 [PMID 1296212, 1968061, 3003500, 3511062, 4762917, 4797019 and 6 more]; PKLR [PMID 1296212, 1968061, 3003500, 3511062, 4762917, 4797019 and 6 more]; PKM [PMID 1296212, 1968061, 3003500, 3511062, 4762917, 4797019 and 6 more]; PLOD1 [PMID 9866202, 11863375, 16489927]; PLOD3 [PMID 9866202, 11863375, 16489927]; PLPBP [PMID 11863375]; PSAT1 [PMID 1931970, 11863375, 12633500]; SLC13A3 [PMID 9866202, 10099705, 10794676, 11863375, 16489927]; SLC16A3 [PMID 7835905, 8476015, 9425115, 9508842, 9649795, 9786900 and 5 more]; SLC16A7 [PMID 7835905, 8476015, 9425115, 9508842, 9649795, 9786900 and 6 more]; SLC17A6 [PMID 1931970, 11432869, 11863375, 12811560, 15383652]; SLC17A7 [PMID 1931970, 11432869, 11863375, 12811560, 15383652]; SLC17A8 [PMID 1931970, 11432869, 11863375, 12811560, 15383652].
GPT catalyses a step that precedes the step catalysed by SLC1A4 [PMID 11863375, 14530974]; SLC1A5 [PMID 1931970, 8702519, 9119391, 10698697, 11863375, 14530974]; SLC25A11 [PMID 9866202, 11863375, 14598172, 16489927]; SLC25A12 [PMID 11863375, 14598172]; SLC25A13 [PMID 11863375, 14598172]; SLC25A18 [PMID 11863375, 14598172]; SLC25A21 [PMID 9866202, 11083877, 11863375, 16489927]; SLC25A22 [PMID 11863375, 14598172]; SLC36A1 [PMID 11390972, 11863375, 11959859]; SLC38A3 [PMID 10823827, 11863375, 12845534]; SLC38A5 [PMID 10823827, 11863375, 12845534]; SLC3A1 [PMID 10958334, 11546643, 11863375, 18195088, 19184091]; SLC3A2 [PMID 1931970, 7358676, 10734121, 10863037, 11863375, 14770310]; SLC7A10 [PMID 10734121, 10863037, 11863375, 14770310]; SLC7A11 [PMID 1931970, 7358676, 11863375, 14770310]; SLC7A5 [PMID 11863375, 14770309, 14770310]; SLC7A6 [PMID 11863375, 12739169, 14770309, 14770310]; SLC7A9 [PMID 9866202, 10958334, 11546643, 11863375, 12739169, 16489927 and 2 more]; TMLHE [PMID 627563, 1931970, 9866202, 11431483, 11802770, 11863375 and 1 more]; UEVLD [PMID 2440048, 11377399, 11863375, 15240094].
GPT controls consumption of 2-oxoglutarate(2-) [PMID 1931970, 9866202, 11863375, 16489927]; L-alanine [PMID 11863375]; L-glutamate(1-) [PMID 1931970, 9119391, 11863375]; oxalatosuccinate(3-) [PMID 9866202, 16489927]; pyruvate [PMID 1931970, 9119391, 11863375].
GPT controls production of 2-oxoglutarate(2-) [PMID 1931970, 9119391, 9866202, 11863375, 16489927]; L-alanine [PMID 11863375]; L-glutamate(1-) [PMID 1931970, 11863375]; oxalatosuccinate(3-) [PMID 9866202, 16489927]; pyruvate [PMID 1931970, 11863375].